Candidate Homo sapiens genes, from OCR of the figure and alias matching: IL21R, BCR, GZMB, CD5, STAT3, JAK2, BTG2

Caption: CD5+ B cells’ function in immunomodulation and tumour growth. IL-6 binds to CD5 in CD5+ B cells, activating gp130 and Jak2, which triggers the activation of STAT3, which raises CD5 expression. Additionally, BTG2 facilitates the activation of the STAT3 signalling pathway. Therefore, by inhibiting BTG2 expression, cellular CD5 expression may be increased through STAT3 activation. Recombinant granzyme B (GzmB), which has immunomodulatory effects, is released when IL-21, secreted by follicular helper T cells (Tfh) and invariant natural killer T cells (iNKT cells), interacts with IL-21R on the surface of CD5+ B cells
Paper: The multiple functions of CD5 in diseases related to immune disorders. Jiawen Dong, et al. Ann Med. 2025 Jun 20;57(1). PMC12931347, F1
Pathway figure: CD5+ B cells’ function in immunomodulation and tumour growth
